MNXR134977: TMP transport in/out via proton symport

Reaction: PMF (MNXM01) [side 1] + trimetaphosphate (MNXM3570) [side 1] = PMF (MNXM01) [side 2] + trimetaphosphate (MNXM3570) [side 2]
Mass and charge balanced. Transport between compartments.
Compounds:
- PMF (MNXM01; mnx:PMF), H, charge 1, SMILES [H+]
- trimetaphosphate (MNXM3570; chebi:57801), O9P3, charge -3, SMILES O=P1([O-])OP(=O)([O-])OP(=O)([O-])O1

The same reaction in each source database:
- ModelSEED rxn05661 (TMP transport in/out via proton symport; TMPt6): H+ [outside] + Trimetaphosphate [outside] = H+ [inside] + Trimetaphosphate [inside]
